Text mining of the figure suggests these Homo sapiens genes: MPI, GRB2, ELK1, SRF, MAX, FLNA, TNF, TRAF2, FAS, DAXX, MEF2C, CD14, TAB2, ECSIT, NLK, EGF

Caption: Distribution of targets in the MAPK signaling pathway
Paper: Network pharmacology and experimental validation to investigate the mechanism of action of Zhilong Huoxue Tongyu capsule in the prevention and treatment of diabetic cardiomyopathy. Fang Yang, et al. PLoS One. 2025;20(5). PMC12080927, F6
Pathway figure: Distribution of targets in the MAPK signaling pathway
